# ERI1 exoribonuclease 2
KEGG ortholog K18417
Symbol: ERI2
EC: 3.1.-.-

Functional classification:
- KEGG Orthology (KO) > Brite Hierarchies > Protein families: genetic information processing > Messenger RNA biogenesis
- KEGG Orthology (KO) > Brite Hierarchies > Protein families: genetic information processing > Chromosome and associated proteins
- Messenger RNA biogenesis > Eukaryotic type > mRNA degradation factors > 3'-5' decay > Other 3'-5' decay factors
- Chromosome and associated proteins > Eukaryotic type > Gene silencing > RNA interference (RNAi) pathway > Other RNAi proteins

Genes in model organisms:
- Homo sapiens (human): ERI2
- Mus musculus (house mouse): Eri2
- Drosophila melanogaster (fruit fly): Snp
- Rattus norvegicus (rat): Eri2
- Danio rerio (zebrafish): eri2
- Oryza sativa japonica (Japanese rice): B1085F09.4

References:
- Kupsco JM et al. Genetic and biochemical characterization of Drosophila Snipper: A promiscuous member of the metazoan 3'hExo/ERI-1 family of 3' to 5' exonucleases. RNA 12:2103-17 (2006) PMID:17135487
